NME1
Type: protein
Organism: Homo sapiens
Identifier: P15531
Protein name: Nucleoside diphosphate kinase A

Targets:
- NME1 up-regulates the activity of NME1 by phosphorylation at Ser44. PMID 8245015
- NME1 up-regulates NME1 by phosphorylation at His118. PMID 22869372
- NME1 down-regulates KSR1 by phosphorylation at Ser406. PMID 12105213
- NME1 acts, with unknown effect, on KSR1 by phosphorylation at Ser406. PMID 12105213
- NME1 acts, with unknown effect, on NME1 by phosphorylation at Ser125, Ser122, Ser120. PMID 8810265
- NME1 represses the expression of CCN2 by transcriptional regulation (indirect). PMID 17671192
- NME1 represses the expression of FZD1 by transcriptional regulation (indirect). PMID 17671192
- NME1 represses the expression of L1CAM by transcriptional regulation (indirect). PMID 17671192
- NME1 represses the expression of LPAR1 by transcriptional regulation (indirect). PMID 17671192
- NME1 represses the expression of MET by transcriptional regulation (indirect). PMID 17671192
- NME1 represses the expression of MMP2 by transcriptional regulation (indirect). PMID 17671192
- NME1 represses the expression of NETO2 by transcriptional regulation (indirect). PMID 17671192
- NME1 represses the expression of PTN by transcriptional regulation (indirect). PMID 17671192
- NME1 represses the expression of SMO by transcriptional regulation (indirect). PMID 17671192